Transcription factor: MNX1 (motor neuron and pancreas homeobox 1)
Organism: Homo sapiens
Source: CollecTRI
Content: signed transcription factor to target gene interactions collected from curated and text-mined resources

Targets with no sign in the literature, counted as activated by default (6):
- INS (insulin): ExTRI; PMID 15790780, 23419452
- IL6 (interleukin 6): ExTRI; PMID 15772702
- MNX1 (motor neuron and pancreas homeobox 1): ExTRI; PMID 15772702
- MEN1 (menin 1): ExTRI; PMID 16604156
- PIK3R1 (phosphoinositide-3-kinase regulatory subunit 1): ExTRI; PMID 15772702
- PTGER2 (prostaglandin E receptor 2): ExTRI; PMID 23048027
